Pathway: glutathione biosynthesis
Organism: Shewanella pealeana (strain ATCC 700345 / ANG-SQ1)

Class: Sulfur metabolism

Sub-pathway: glutathione from L-cysteine and L-glutamate
Step 1 of 2: Glutamate--cysteine ligase, gene gshA (Spea_1208), UniProt A8H1U8, EC 6.3.2.2
  L-cysteine + L-glutamate + ATP = gamma-L-glutamyl-L-cysteine + ADP + phosphate + H(+) [RHEA:13285]
  Evidence for the pathway: by sequence model
